CYLD-associated signaling pathways
The cylindromatosis (CYLD) gene and head and neck tumorigenesis. Krista Roberta Verhoeft, et al. Cancers Head Neck. 2016;1:10. PMC6460526, F2

CYLD-associated signaling pathways. NF-kB, Wnt/β-catenin, and JNK pathways have been shown to be regulated by CYLD. The canonical NF-kB signaling pathway has been shown to be regulated by CYLD through deubiquitination of target substrates such as RIP1, the TAK1 complex and NEMO []. In the non-canonical NF-kB signaling pathway, deubiquitination of Bcl-3 by CYLD results in the inhibition of cyclin D1 gene expression []. Wnt/β-catenin signaling has been shown to be regulated by CYLD, via deubiquitination of the (disheveled) DVL protein []. The JNK signaling pathway has been demonstrated to be regulated by CYLD activity through unknown mechanisms likely involving TRAF2 and MKK7 []. In addition, the Notch/Hes1 pathway and the Hedgehog signaling have been shown to regulate transcription of CYLD, via suppression of CYLD transcription by Hes1 and snail1, respectively [, ]. Blue arrows indicate nuclear translocation of the proteins. The lower grey box shows the published signaling changes and likely consequences of CYLD deficiencies due to CYLD knockout, CYLD silencing by siRNA or shRNA or CYLD mutation. Red arrows indicate that the nuclear translocation of the indicated proteins was found to be increased. Potential therapeutic targets due to CYLD aberrations are highlighted in red within the lower grey box

Candidate Homo sapiens genes, from OCR of the figure and alias matching: CTNNB1, LTBR, SUFU, TRADD, TRAF2, CYLD, TAB2, TAB1, RELB, RELA, CDH2, JUN, SMO
Candidate Mus musculus genes, from OCR of the figure and alias matching: Ctnnb1, Ltbr, Sufu, Tradd, Traf2, Cyld, Tab2, Tab1, Relb, Rela, Cdh2, Nfkb2, Jun, di, Smo
